Genetic Interaction of Aspergillus nidulans galR, xlnR and araR in Regulating D-Galactose and L-Arabinose Release and Catabolism Gene Expression
Genetic Interaction of Aspergillus nidulans galR, xlnR and araR in Regulating D-Galactose and L-Arabinose Release and Catabolism Gene Expression. Joanna E. Kowalczyk, et al. PLoS One. 2015;10(11):e0143200. PMC4651341, F8

Genes of the PCP are regulated by the transcriptional activators XlnR (blue lines) and AraR (pink lines). Some of the D-galactose oxido-reductive genes are under regulatory control of GalR (green lines) together with XlnR and AraR. The expression of the hexokinase gene (hxkA) is observed in the A. nidulans ΔΔΔ triple mutant strain, probably due to the fact that this enzyme is also a part of glycolysis and therefore constitutively expressed. Some of the enzymatic conversions of the D-galactose oxido-reductive and the PCP pathway are verified, whereas others still need to be verified (marked by a star). Regulation of genes represented by solid lines is confirmed by expression analysis; dotted lines indicate that this regulation still needs to be verified. Dashed lines represent direct or indirect induction of TFs by monomer. Ortholog of ladB: AN4336, ortholog of red1: AN7914, ortholog of sdhA: AN2666.

Possible Homo sapiens genes, matched automatically to the figure's text: ADARB1, NR1H3, SDHA, LRBA
